NOX4: innate immunity interactions
Curated in InnateDB. Organism: Homo sapiens.

- JUN interacts with NOX4 (physical association; NOX4 dna). chromatin immunoprecipitation assay, fibroblast, lung cell line, PMID 24560583
- NOX4 physically interacts with TLR4 (physical interaction). gst pull down, PMID 15356101; two hybrid, PMID 15356101
- RELA interacts with NOX4 (physical association; NOX4 dna). chromatin immunoprecipitation assay, smooth muscle cell, aorta thoracica smooth muscle, PMID 20457132
- SMAD3 interacts with NOX4 (physical association; SMAD3 dna, NOX4 dna). chromatin immunoprecipitation assay, fibroblast, lung cell line, PMID 24560583